# Tyrosine-protein kinase Lyn (gene LYN, UniProt Q07014, HMDBP13825); also called V-yes-1 Yamaguchi sarcoma viral related oncogene homolog, p53Lyn, p56Lyn

Organism: Rattus norvegicus
EC: 2.7.10.2
Specific function: Non-receptor tyrosine-protein kinase that transmits signals from cell surface receptors and plays an important role in the regulation of innate and adaptive immune responses, hematopoiesis, responses to growth factors and cytokines, integrin signaling, but also responses to DNA damage and genotoxic agents. Functions primarily as negative regulator, but can also function as activator, depending on the context. Required for the initiation of the B-cell response, but also for its down-regulation and termination. Plays an important role in the regulation of B-cell differentiation, proliferation, survival and apoptosis, and is important for immune self-tolerance. Acts downstream of several immune receptors, including the B-cell receptor, CD79A, CD79B, CD5, CD19, CD22, FCER1, FCGR2, FCGR1A, TLR2 and TLR4. Plays a role in the inflammatory response to bacterial lipopolysaccharide. Mediates the responses to cytokines and growth factors in hematopoietic progenitors, platelets, erythrocytes, and in mature myeloid cells, such as dendritic cells, neutrophils and eosinophils. Acts downstream of EPOR, KIT, MPL, the chemokine receptor CXCR4, as well as the receptors for IL3, IL5 and CSF2. Plays an important role in integrin signaling. Regulates cell proliferation, survival, differentiation, migration, adhesion, degranulation, and cytokine release. Down-regulates signaling pathways by phosphorylation of immunoreceptor tyrosine-based inhibitory motifs (ITIM), that then serve as binding sites for phosphatases, such as PTPN6/SHP-1, PTPN11/SHP-2 and INPP5D/SHIP-1, that modulate signaling by dephosphorylation of kinases and their substrates. Phosphorylates LIME1 in response to CD22 activation. Phosphorylates BTK, CBL, CD5, CD19, CD72, CD79A, CD79B, CSF2RB, DOK1, HCLS1, LILRB3/PIR-B, MS4A2/FCER1B, SYK and TEC. Promotes phosphorylation of SIRPA, PTPN6/SHP-1, PTPN11/SHP-2 and INPP5D/SHIP-1. Required for rapid phosphorylation of FER in response to FCER1 activation. Mediates KIT phosphorylation. Acts as an effector of EPOR (erythropoietin receptor) in controlling KIT expression and may play a role in erythroid differentiation during the switch between proliferation and maturation. Depending on the context, activates or inhibits several signaling cascades. Regulates phosphatidylinositol 3-kinase activity and AKT1 activation. Regulates activation of the MAP kinase signaling cascade, including activation of MAP2K1/MEK1, MAPK1/ERK2, MAPK3/ERK1, MAPK8/JNK1 and MAPK9/JNK2. Mediates activation of STAT5A and/or STAT5B (By similarity). Phosphorylates LPXN on 'Tyr-72' (By similarity). Kinase activity facilitates TLR4-TLR6 heterodimerization and signal initiation. Phosphorylates SCIMP on 'Tyr-96'; this enhances binding of SCIMP to TLR4, promoting the phosphorylation of TLR4, and a selective cytokine response to lipopolysaccharide in macrophages (By similarity). Phosphorylates CLNK (By similarity).
Domains: SH2 (PF00017), SH3_1 (PF00018), Pkinase_Tyr (PF07714)

## Pathways
B cell receptor signaling pathway (map04662); Chemokine signaling pathway (map04062); Epstein-Barr virus infection (map05169); Fc epsilon RI signaling pathway (map04664); Fc gamma R-mediated phagocytosis (map04666); Kaposi sarcoma-associated herpesvirus infection (map05167); Lipid and atherosclerosis (map05417); Long-term depression (map04730); NF-kappa B signaling pathway (map04064); Platelet activation (map04611); Viral carcinogenesis (map05203)

## Associated metabolites
Lipopolysaccharide

## Gene Ontology
Biological process: response to drug; innate immune response; cell differentiation; response to organic cyclic compound; regulation of cytokine production; regulation of inflammatory response; positive regulation of cell proliferation; intracellular signal transduction; hemopoiesis; cellular response to retinoic acid; negative regulation of cell proliferation; platelet degranulation; cellular response to extracellular stimulus; response to amino acid stimulus; neuron projection development; response to DNA damage stimulus; response to toxin; response to axon injury; negative regulation of MAP kinase activity; response to peptide hormone stimulus; response to insulin stimulus; B cell receptor signaling pathway; positive regulation of cellular component movement; protein phosphorylation; cellular response to heat; negative regulation of ERK1 and ERK2 cascade; toll-like receptor 4 signaling pathway; positive regulation of cell migration; positive regulation of protein phosphorylation; response to hormone stimulus; erythrocyte differentiation; response to carbohydrate stimulus; positive regulation of phosphorylation; positive regulation of neuron projection development; negative regulation of protein phosphorylation; negative regulation of myeloid leukocyte differentiation; lipopolysaccharide-mediated signaling pathway; regulation of B cell apoptotic process; regulation of cell adhesion mediated by integrin; regulation of B cell receptor signaling pathway; peptidyl-tyrosine phosphorylation; regulation of ERK1 and ERK2 cascade; regulation of mast cell activation; transmembrane receptor protein tyrosine kinase signaling pathway; protein autophosphorylation; negative regulation of B cell proliferation; positive regulation of mast cell proliferation; positive regulation of phosphatidylinositol 3-kinase activity; adaptive immune response; negative regulation of toll-like receptor 2 signaling pathway; positive regulation of glial cell proliferation; negative regulation of toll-like receptor 4 signaling pathway; regulation of platelet aggregation; B cell homeostasis; dendritic cell differentiation; Fc receptor mediated inhibitory signaling pathway; Fc receptor mediated stimulatory signaling pathway; histamine secretion by mast cell; immune response-regulating cell surface receptor signaling pathway; negative regulation of intracellular signal transduction; negative regulation of mast cell proliferation; oligodendrocyte development; positive regulation of aspartic-type endopeptidase activity involved in amyloid precursor protein catabolic process; positive regulation of dendritic cell apoptotic process; positive regulation of Fc receptor mediated stimulatory signaling pathway; positive regulation of oligodendrocyte progenitor proliferation; positive regulation of stress-activated protein kinase signaling cascade; positive regulation of tyrosine phosphorylation of STAT protein; regulation of erythrocyte differentiation; regulation of mast cell degranulation; regulation of monocyte chemotaxis; regulation of release of sequestered calcium ion into cytosol; response to sterol depletion; tolerance induction to self antigen
Cellular component: mitochondrial intermembrane space; mitochondrial membrane; cytoplasm; plasma membrane; nucleus; membrane; membrane raft; Golgi apparatus; perinuclear region of cytoplasm; mitochondrial crista; postsynaptic density; adherens junction; extrinsic to internal side of plasma membrane; protein-containing complex; glutamatergic synapse; integrin alpha2-beta1 complex; postsynaptic specialization, intracellular component
Molecular function: ATP binding; receptor binding; protein kinase activity; enzyme binding; kinase activity; SH3 domain binding; platelet-derived growth factor receptor binding; protein-containing complex binding; transmembrane receptor protein tyrosine kinase activity; protein tyrosine kinase activity; ion channel binding; integrin binding; ubiquitin protein ligase binding; non-membrane spanning protein tyrosine kinase activity; ephrin receptor binding; phosphoprotein binding; gamma-tubulin binding; glycosphingolipid binding; phosphorylation-dependent protein binding

## References
PMID 8125304, PMID 22673903, PMID 9295361, PMID 9477973